Ligand: KIR3DL1
Organism: Homo sapiens
Protein name: Killer cell immunoglobulin-like receptor 3DL1

Receptors in cell-cell communication lists:
- TREML1 (Trem-like transcript 1 protein): listed by Cellinker (via LIANA)
- VSIG8 (V-set and immunoglobulin domain-containing protein 8): listed by Cellinker (via LIANA)